Pathway figure: The schematic illustration of the DTX-induced inhibition of HUVECs migration through the VE-cadherin mediated integrin B1/FAK/ROCK signaling pathway
Paper: Cytotoxic effects of docetaxel as a candidate drug of drug-eluting stent on human umbilical vein endothelial cells and the signaling pathway of cell migration inhibition, adhesion delay and shape change. Tingzhang Hu, et al. Regen Biomater. 2017 Jun;4(3):167-178. PMC5458539, F10
Automatic matches of the figure's words to Homo sapiens gene names (unchecked): RHOD, ARHGEF28, ROCK2, CNTNAP1, ROCK1

Caption: The schematic illustration of the DTX-induced inhibition of HUVECs migration through the VE-cadherin mediated integrin β1/FAK/ROCK signaling pathway. The arrow indicates activation or induction, and the (⊣) indicates inhibition or blockade
